Complex: Hsp90b1-Cnpy3 complex
Species: Mus musculus
Database: CORUM
Description: Cnpy3 and gp96 form a complex both in vitro and in vivo. The interaction between these two molecules is critical for Tlr9 folding and transport to the endolysosomes.
Synonyms: Gp96-Cnpy3 complex
Functions: chaperone mediated protein folding requiring cofactor; endoplasmic reticulum
Cell line: Raw 264.7 cells, bone marrow-derived macrophages (BMDMs), HEK293 cells, pre B cells2
Purification: coimmunoprecipitation
Reference: PMID 20865800

Subunits (2):
- Cnpy3 (canopy FGF signaling regulator 3): Protein canopy homolog 3
- Hsp90b1 (heat shock protein 90, beta (Grp94), member 1): Endoplasmin
